Shown in schematic format is the pathway leading to glucosylceramide
Arsonists and Firefighters: The Perpetual Inflammatory Civil War for Survival. Joel S. Karliner. Circulation. 2014 Jun 10;129(23):2368-2370. PMC4061904, Figure 1

Shown in schematic format is the pathway leading to glucosylceramide. De novo synthesis of ceramide begins with the condensation of palmitate and serine to form 3-keto-dihydrosphingosine (not depicted). The latter is reduced to dihydrosphingosine followed by acylation to yield dihydroceramide, which in turn generates ceramide via the action of desaturases. Ceramide is at the hub of several pathways, as it can be transformed into sphingomyelin, sphingosine and sphingosine 1-phosphate, ceramide 1-phosphate or glucosylceramide. As noted in the text, glucosylceramide (and lactylceramide) foster cellular cholesterol accumulation and reduce cholesterol export. D-DMPP inhibits these actions of glucosylceramide, retarding cholesterol accumulation and enhancing cholesterol export via transporter molecules such as SR-B1, CD36 and ABCA1. CDase, ceramidase; CerS, (dihydro)ceramide synthase; CK, ceramide kinase; GCase, glucosyl ceramidase; GCS, glucosyl ceramide synthase; SK, sphingosine kinase; SMase, sphgomyelinase; SMS, sphingomyelin synthase; SPPase, sphingosine phosphate phosphatase; SPT, serine palmitoyl transferase.
